Pathway: GMP biosynthesis
Organism: Shigella boydii serotype 4 (strain Sb227)

Class: Purine metabolism

Sub-pathway: GMP from XMP (L-Gln route)
Step 1 of 1: GMP synthase [glutamine-hydrolyzing], gene guaA (SBO_2531), UniProt Q31XY3, EC 6.3.5.2
  XMP + L-glutamine + ATP + H2O = GMP + L-glutamate + AMP + diphosphate + 2 H(+) [RHEA:11680]
  Function: Catalyzes the synthesis of GMP from XMP.
  Evidence for the pathway: by sequence model
